Automatic matches of the figure's words to Homo sapiens gene names (unchecked): FOXM1, LINC-ROR, SCPEP1

Caption: Schematic Overview of FOXM1 and LINC-ROR Regulatory SignalingLINC-ROR, which was activated by FOXM1 through promoter binding and transferred to the cytoplasm, then upregulated FOXM1 expression by competitively sponging miR-876-5p, forming a positive regulatory signaling pathway to promote proliferation and induce chemoresistance in HCC cells.
Paper: FOXM1-Mediated LINC-ROR Regulates the Proliferation and Sensitivity to Sorafenib in Hepatocellular Carcinoma. Yingru Zhi, et al. Mol Ther Nucleic Acids. 2019 Jun 7;16:576-588. PMC6514537, F7
Pathway figure: FOXM1-Mediated LINC-ROR Regulates the Proliferation and Sensitivity to Sorafenib in Hepatocellular Carcinoma
